MNXR201577: reaction in the MetaNetX namespace

Reaction: 3,3',5-triiodo-L-thyronine [side 1] + L-tyrosine [side 2] = 3,3',5-triiodo-L-thyronine [side 2] + L-tyrosine [side 1]
Mass and charge balanced. Transport between compartments.
Compounds:
- 3,3',5-triiodo-L-thyronine (MNXM1013; chebi:533015), C15H12I3NO4, charge 0, SMILES [NH3+][C@@H](CC1=CC(I)=C(OC2=CC=C(O)C(I)=C2)C(I)=C1)C(=O)[O-]
- L-tyrosine (MNXM76; chebi:58315), C9H11NO3, charge 0, SMILES [NH3+][C@@H](CC1=CC=C(O)C=C1)C(=O)[O-]

The same reaction in each source database:
- Rhea 71419: 3,3',5-triiodo-L-thyronine(out) + L-tyrosine(in) = 3,3',5-triiodo-L-thyronine(in) + L-tyrosine(out)
